# PAQosome co-chaperone complex
Organism: Homo sapiens
Complex Portal accession: CPX-6145
Also called: RPAP3/R2TP/prefoldin-like complex; Particle for Arrangement of Quaternary structure complex; R2TP/PFDL complex

Co-chaperone that works together with HSP90, HSP70 and CCT in the activation and assembly of several macromolecular complexes.

Gene Ontology: RPAP3/R2TP/prefoldin-like complex (GO:1990062); protein stabilization (GO:0050821); protein folding chaperone (GO:0044183)

Components:
1. the complex R2TP core co-chaperone complex (CPX-6143)
2. the complex Prefoldin co-chaperone complex, URI1 variant (CPX-6144)
3. ASDURF (ASNSD1 upstream open reading frame protein, UniProt L0R819)
4. POLR2E (DNA-directed RNA polymerases I, II, and III subunit RPABC1, UniProt P19388)
5. DNAAF10 (Dynein axonemal assembly factor 10, UniProt Q96MX6)

All protein subunits: ASDURF, DNAAF10, PDRG1, PFDN2, PFDN6, PIH1D1, POLR2E, RPAP3, RUVBL1, RUVBL2, URI1, UXT
Evidence: biological system reconstruction evidence based on inference from background scientific knowledge used in manual assertion (ECO:0005547)
References: PMID 29662061, PMID 31738558